Chlorotoluron (cpd20078) in ModelSEED biochemistry

formula C10H13ClN2O, charge 0, mass 212.0; SMILES Cc1ccc(NC(=O)N(C)C)cc1Cl; InChIKey JXCGFZXSOMJFOA-UHFFFAOYSA-N

Synonyms: 3-(3-chloro-4-methylphenyl)-1,1-dimethylurea; 3-(3-chloro-p-tolyl)-1,1-dimethylurea; N'-(3-chloro-4-methylphenyl)-N,N-dimethylurea; chlortoluron

KEGG C18817; MetaCyc CPD-23256; ChEBI 81981

Consumed in:
- O2 + 2 H+ + Chlorotoluron + 2 reduced [2Fe-2S]-[ferredoxin] <=> H2O + Formaldehyde + 3-(3-chloro-4-methylphenyl)-1-methylurea + 2 oxidized [2Fe-2S]-[ferredoxin] (rxn55944)
- H2O + H+ + Chlorotoluron => CO2 + (CH3)2NH + 3-chloro-4-methylaniline (rxn58990)
- O2 + 2 H+ + Chlorotoluron + 2 Reduced-ferredoxins <=> H2O + Formaldehyde + 2 Oxidized-ferredoxins + 3-(3-chloro-4-methylphenyl)-1-methylurea (rxn59614)